MED8: innate immunity interactions
Curated in InnateDB. Organism: Homo sapiens.

APP physically associates with MED8 (physical association). protein array, PMID 21832049